PARD3 (Homo sapiens): relations recorded in PhosphoSitePlus

PARD3 has its phosphorylation controlled by AURKA [PMID 19812038, 22251793, 23186163, 23312004, 23911959, 27281782]; AURKB [PMID 19812038, 22251793, 23186163, 23312004, 23911959, 27281782]; MARK2 [PMID 14653998, 18220336, 18452278, 18669648, 19276368, 20068231 and 24 more]; PRKCI [PMID 21406692, 22424773, 22617229, 23186163, 23749302, 24379416 and 5 more].